PRPF4: pathway-derived functional interactions
Reactome functional interaction network. Organism: Homo sapiens.

- PRPF4 acts on [catalysis, shared input] ACIN1, BUD13, MFAP1, PNN, PQBP1, PRPF38A, RBMX2, RNPS1, SAP18, SNIP1, UBL5, WBP11, WBP4, ZMAT2.
- PRPF4 is functionally linked, without direction, to [same complex, shared input] ALYREF, CDC40, CHERP, DDX39B, DDX42, DDX46, DDX5, DHX15, DHX9, FUS, GTF2F1, GTF2F2, HNRNPA1, HNRNPA2B1, HNRNPA3, HNRNPC, HNRNPD, HNRNPF, HNRNPH1, HNRNPH2, HNRNPK, HNRNPL, HNRNPM, HNRNPR, HNRNPU, IK, MTREX, NCBP1, NCBP2, PCBP1, PCBP2, PHF5A, POLR2A, POLR2B, POLR2C, POLR2D, POLR2E, POLR2F, POLR2G, POLR2H, POLR2I, POLR2J, POLR2K, POLR2L, PRP4K, PRPF40A, PTBP1, PUF60, RBM10, RBM17, RBM25, RBM39, RBM5, RBMX, SF3A1, SF3A2, SF3A3, SF3B1, SF3B2, SF3B3, SF3B4, SF3B5, SF3B6, SMNDC1, SMU1, SNRNP70, SNRPA, SNRPA1, SNRPB, SNRPB2, SNRPC, SNRPD1, SNRPD2, SNRPD3, SNRPE, SNRPF, SNRPG, SNRPN, SRRM1, SRRM2, SRRT, SRSF1, SRSF10, SRSF11, SRSF12, SRSF2, SRSF3, SRSF4, SRSF5, SRSF6, SRSF7, SRSF8, SRSF9, TCERG1, TRA2B, U2AF1, U2AF1L4, U2AF2, U2SURP, YBX1.
- PRPF4 is functionally linked, without direction, to [same complex] DDX23, EFTUD2, LSM2, LSM3, LSM4, LSM5, LSM6, LSM7, LSM8, PPIH, PRPF3, PRPF31, PRPF6, PRPF8, RBM42, SART1, SNRNP200, SNRNP27, SNRNP40, SNU13, TXNL4A, USP39.
- PRPF4 is functionally linked, without direction, to [shared input] CCAR1, DNAJC8, HTATSF1, PPP1R8, SUGP1.